representative whole plasma arachidonate-derived icosanoids II

Organisms with evidence: Homo sapiens
Source: MetaCyc
The source copy stores no step order; order and directions below are inferred from shared metabolites.

Identifier: PWY-8411
Pathway class: Icosanoid Metabolism
Expected taxonomic range: Mammalia

Steps:
1. arachidonate + oxygen => (12S)-HPETE (EC 1.13.11.31; ARACHIDONATE-12-LIPOXYGENASE-RXN)
   enzyme: arachidonate 12-lipoxygenase [Homo sapiens], encoded by ALOX12 (P18054)
2. (12S)-HPETE + 2 glutathione => (12S)-hydroxyarachidonate + H2O + glutathione disulfide (EC 1.11.1.12; RXN-20569)
   enzyme: phospholipid-hydroperoxide glutathione peroxidase GPX4, gene not recorded
3. (12S)-hydroxyarachidonate + NADP+ => 12-KETE + NADPH + H+ (EC 1.1.1.-; RXN-23432)
   no enzyme is linked to this step in the database
4. arachidonate + oxygen => (5S)-HPETE (EC 1.13.11.34; ARACHIDONATE-5-LIPOXYGENASE-RXN)
   enzyme: arachidonate 5-lipoxygenase [Homo sapiens], encoded by ALOX5 (P09917)
5. (5S)-HPETE + 2 glutathione => (5S)-hydroxyarachidonate + H2O + glutathione disulfide (EC 1.11.1.12; RXN-20570)
   enzyme: phospholipid-hydroperoxide glutathione peroxidase GPX4, gene not recorded
6. (5S)-hydroxyarachidonate + NADP+ => 5-oxo-ETE + NADPH + H+ (EC 1.1.1.M76; RXN-22994)
   no enzyme is linked to this step in the database
7. arachidonate + oxygen => (15S)-HPETE (EC 1.13.11.33; ARACHIDONATE-15-LIPOXYGENASE-RXN)
   enzyme: 15S-HETE synthase [Homo sapiens], encoded by ALOX15 (P16050); located in plasma membrane (sensu Animalia)
8. (15S)-HPETE + 2 glutathione => (15S)-hydroxyarachidonate + H2O + glutathione disulfide (EC 1.11.1.12; RXN66-490)
   enzyme: phospholipid-hydroperoxide glutathione peroxidase GPX4, gene not recorded
9. NAD(P)+ + (15S)-hydroxyarachidonate <=> NAD(P)H + 15-KETE + H+ (EC 1.1.1.232; 1.1.1.232-RXN)
   enzyme: 15-hydroxylated arachidonate dehydrogenase, gene not recorded
10. oxygen + arachidonate => (8S)-HPETE (EC 1.13.11.40; ARACHIDONATE-8-LIPOXYGENASE-RXN)
   no enzyme is linked to this step in the database
11. (8S)-HPETE + 2 glutathione => 8(S)-HETE + H2O + glutathione disulfide (EC 1.11.1.12; RXN-23433)
   no enzyme is linked to this step in the database
12. reaction without a stored equation (RXN-23563)
13. reaction without a stored equation (RXN-23564)
14. reaction without a stored equation (RXN-23565)
15. reaction without a stored equation (RXN-23566)
16. reaction without a stored equation (RXN-23567)
17. reaction without a stored equation (RXN-23568)
18. reaction without a stored equation (RXN-23569)
19. reaction without a stored equation (RXN-23570)

Genes (3): ALOX12, ALOX5, ALOX15
